MNXR201783: reaction in the MetaNetX namespace

Reaction: GMP (MNXM1101285) [side 1] + GDP-beta-L-fucose (MNXM1364176) [side 2] = GMP (MNXM1101285) [side 2] + GDP-beta-L-fucose (MNXM1364176) [side 1]
Mass and charge balanced. Transport between compartments.
Compounds:
- GMP (MNXM1101285; chebi:58115), C10H12N5O8P, charge -2, SMILES NC1=NC2=C(N=CN2[C@@H]2O[C@H](COP(=O)([O-])[O-])[C@@H](O)[C@H]2O)C(=O)N1
- GDP-beta-L-fucose (MNXM1364176; chebi:57273), C16H23N5O15P2, charge -2, SMILES C[C@@H]1O[C@H](OP(=O)([O-])OP(=O)([O-])OC[C@H]2O[C@@H](N3C=NC4=C3N=C(N)NC4=O)[C@H](O)[C@@H]2O)[C@@H](O)[C@H](O)[C@@H]1O

The same reaction in each source database:
- Rhea 72707: GMP(out) + GDP-beta-L-fucose(in) = GMP(in) + GDP-beta-L-fucose(out)
